CPD (Homo sapiens): relations recorded in Comparative Toxicogenomics Database
This database curates links between chemicals and genes. Its gene-to-gene pairs are inferred by rule, often only because both genes are linked to the same chemical, so the cited papers may not show a direct effect.

CPD catalyses a step that precedes the step catalysed by AGT [PMID 17666345, 21688280]; IFNG [PMID 21688280, 28242320, 34352350]; INS [PMID 20960276, 21688280, 26364587]; NOS3 [PMID 20562903, 21688280]; TNF [PMID 21688280, 32613688].
CPD changes the state of BID [PMID 15126337, 21688280]; CASP3 [PMID 10222263, 15126337, 21688280]; CASP7 [PMID 10222263, 21688280]; CCL5 [PMID 13678430, 21688280]; CXCL10 [PMID 13678430, 21688280]; CYCS [PMID 10222263, 10356289, 10358093, 21688280]; GUCY1A1 [PMID 21688280]; GUCY1B1 [PMID 21688280]; HPRT1 [PMID 21688280, 22303861, 28454271]; IDO1 [PMID 16834326, 21688280]; IFNG [PMID 13678430, 21688280]; IL10 [PMID 13678430, 21688280]; IL5 [PMID 13678430, 21688280]; MT1A [PMID 10548558, 21688280]; PARP1 [PMID 10811113, 15126337, 16024610, 21688280]; PTK2 [PMID 9388267, 9706149, 9755104, 10811113, 10828028, 12606818 and 5 more]; TK1 [PMID 21688280, 22303861, 28454271]; TNF [PMID 13678430, 21688280].
CPD controls production of nitric oxide [PMID 21688280].
CPD has its expression controlled by NOG [PMID 27188386]; PPARA [PMID 19710929]; PRL; SRD5A1 [PMID 21688280]; TP53 [PMID 15016801].
CPD is affected by 4,4'-sulfonyldiphenol [PMID 31945527]; 5-fluorouracil; CGP 52608 [PMID 28238834]; FR900359 [PMID 37730182]; Lactic Acid [PMID 30851411]; N(alpha)-methyl-L-tryptophan [PMID 31054353]; Resveratrol [PMID 23557933]; Selenium [PMID 19244175]; aflatoxin B1 [PMID 20106945, 27153756]; all-trans-retinoic acid [PMID 33167477]; amphotericin B [PMID 28534445]; benzo[a]pyrene [PMID 27901495]; bilirubin IXalpha [PMID 20196124]; bisphenol A [PMID 25181051, 29097150, 29275510, 36232920]; butan-1-ol [PMID 29432896]; butanal [PMID 26079696]; caffeine [PMID 35688186]; calcitriol [PMID 16002434]; chloropicrin [PMID 26352163]; clorgyline [PMID 19691856]; cyclosporin A [PMID 25562108]; dorsomorphin [PMID 27188386]; doxorubicin [PMID 29803840]; ethanol [PMID 29432896]; isobutanol [PMID 29432896].
CPD is affected by isotretinoin [PMID 20436886]; ivermectin [PMID 32959892]; methylmercury chloride [PMID 23179753]; pirinixic acid [PMID 19710929]; protein kinase inhibitor [PMID 28003376]; silicon dioxide [PMID 25895662]; sulforaphane [PMID 26833863]; testosterone [PMID 21688280]; trichostatin A [PMID 26272509, 27188386]; valproic acid [PMID 23179753, 29154799]; zoledronic acid [PMID 20977926].
CPD is in a complex with RORA.